A compound

Properties:
  Sequence: His Ser Asp Ala Thr Phe Thr Ala Glu Tyr Ser Lys Leu Leu Ala Lys Leu Ala Leu Gln Lys Tyr Leu Glu Ser Ile Leu Gly Ser Ser Thr Ser Pro Arg Pro Pro Ser
  Type: Peptide
  Organism: Heloderma suspectum [UP:EXE1_HELSU]

This compound is Helospectin II.
KEGG compound C15918
Also called: Exendin-1b

Cross-references:
  CAS: 93585-83-2
  PubChem: 47205236
  ChEBI: 80176
  NIKKAJI: J2.796.901A
